Pathway figure: LncRNAs regulating the proliferation and apoptosis of NSCLC
Paper: Long non-coding RNAs as potential therapeutic targets in non-small cell lung cancer (Review). Peiyu Tang, et al. Int J Mol Med. 2023 Aug;52(2). PMC10413047, F2
Text mining of the figure suggests these Homo sapiens genes: PIK3CD-AS2, YBX1, MALAT1, DSP, RING1, XIST, SLC16A1-AS1, MDM4

Caption: Mechanisms of lncRNAs regulating the proliferation and apoptosis of NSCLC. (A) PIK3CD-AS2 inhibits p53 signaling by binding with p53 negative regulator YBX1. (B) MALAT1 inhibits p53 signaling by upregulating miR-185-5p and reducing the expression of MDM4. (C) UPLA1 facilitates Wnt/β-catenin signaling by binding to DSP. (D) XIST modulates miR-744 by serving as an endogenous competitive RNA, increasing RING1 expression and enhancing the Wnt/β-catenin signaling pathway. (E) SLC16A1-AS1 affects overall survival and progression-free survival in NSCLC by regulating the RAS/RAF/MEK/ERK signaling pathway. lncRNA, long non-coding RNA; NSCLC, non-small cell lung cancer; PIK3CD-AS2, PIK3CD antisense RNA 2; YBX1, Y-box binding protein 1; MALAT1, metastasis-associated lung adenocarcinoma transcript 1; MDM4, murine double minute 4; UPLA1, lung adenocarcinoma related transcriptional-1; DSP, desmoplakin; XIST, candidate gene for X-inactivation center; miR, microRNA; RING1, really interesting new gene 1; lncRNA SLC16A1-AS1, SLC16A1 antisense transcript 1
